Curated chemical-gene interactions, Comparative Toxicogenomics Database
Organism: Primates

The compound binds to protein:
- ERBB2 (PMID 24035823)

Compound: Ado-Trastuzumab Emtansine (MeSH D000080044)
